Possible Homo sapiens genes, matched automatically to the figure's text: LSS, SLC35A2, UGT1A, UGT1A1, UGT1A2P, UGT1A3, UGT1A4, UGT1A5, UGT1A6, UGT1A7, UGT1A8, UGT1A9, UGT1A10, UGT1A11P, UGT1A12P, UGT1A13P, UGT2A1, UGT2A2, UGT2A3, UGT2B4, UGT2B7, UGT2B10, UGT2B11, UGT2B15, UGT2B17, UGT2B24P, UGT2B25P, UGT2B26P, UGT2B27P, UGT2B28, UGT2B29P, UGT3A1, UGT3A2, UGT8, RPL14, IGKV1D-17, ROM1

Caption: Proposed downstream biosynthetic pathway of triterpenoid saponins of common structures in I. pubescens and I. asprella. The structure numbers were corresponding to Figure .
Paper: Transcriptomic Comparison Reveals Candidate Genes for Triterpenoid Biosynthesis in Two Closely Related Ilex Species. Lingling Wen, et al. Front Plant Sci. 2017;8:634. PMC5408325, F1
Pathway figure: Proposed downstream biosynthetic pathway of triterpenoid saponins of common structures in I
